Organism: Homo sapiens
Source: CORUM
Cell line: HEK293T cells
Purification: coimmunoprecipitation
Reference: PMID 28814570

Subunits (3):
- AKAP9 (A-kinase anchoring protein 9): A-kinase anchor protein 9
- CAMSAP2 (calmodulin regulated spectrin associated protein family member 2): Calmodulin-regulated spectrin-associated protein 2
- PDE4DIP (phosphodiesterase 4D interacting protein): Myomegalin

Complex: AKAP9-CAMSAP2-PDE4DIPcomplex
Functions: regulation of Golgi organization
